[(1R)-2,2,3-Trimethyl-5-oxocyclopent-3-enyl]acetate
KEGG compound C20271

## Properties
  Formula: C10H14O3
  Exact mass: 182.0943
  Mol weight: 182.22

## Reactions
  [(1R)-2,2,3-Trimethyl-5-oxocyclopent-3-enyl]acetate + ATP + CoA <=> AMP + Diphosphate + [(1R)-2,2,3-Trimethyl-5-oxocyclopent-3-enyl]acetyl-CoA (R10003, EC 6.2.1.38)
  5-Oxo-1,2-campholide <=> [(1R)-2,2,3-Trimethyl-5-oxocyclopent-3-enyl]acetate (R10022)
  (-)-5-Oxo-1,2-campholide <=> [(1R)-2,2,3-Trimethyl-5-oxocyclopent-3-enyl]acetate (R13091)

## Pathways
  Pinene, camphor and geraniol degradation (map00907)
  Microbial metabolism in diverse environments (map01120)

## Cross-references
  PubChem: 163312011
